ArsR3 regulon
Desulfovibrio desulfuricans subsp. desulfuricans str. ATCC 27774, RegPrecise 3

Biological process: Arsenic resistance
Regulator family: ArsR
Regulator locus tag: Ddes_1925
Regulog: ArsR3 - Desulfovibrionales
Regulator type: Transcription factor
Regulation mode: repressor
Size: 2 genes in 2 operons
Method: comparative genomics reconstruction; positions are relative to the first gene's start codon

Regulated operons:
Operon arsR3
  Site: CAATTCAATATAAGTTGAAATA at -29 (score 6.3)
  arsR3 (Ddes_1925): putative transcriptional regulator, ArsR family
Operon arsM
  Site: CAAGGCAACATTAGTTGAATAG at -43 (score 6.3)
  arsM (Ddes_1926): Arsenite methyltransferase
